CAPZA2: innate immunity interactions
Curated in InnateDB. Organism: Homo sapiens.

CAPZA2 interacts with ELAVL1 (physical association; CAPZA2 rna). anti bait coimmunoprecipitation, epithelial cell, cervical cancer cell line, PMID 19322201
CAPZA2 interacts with TLR9 (physical association). unspecified method, PMID 17353931